OptFlux repository model iWV1314: RNA formation
Organism: an organism that the file does not name
1 reaction.

reaction | equation | compartment | EC | gene rule | PMID
RNA formation | 0.196 CTP_C9H16N3O14P3 + 0.256 ATP_C10H16N5O13P3 + 0.262 UTP_C9H15N2O15P3 + 0.286 GTP_C10H16N5O14P3 => ribonucleic acids | cytosol | - | - | -